Transcription factor: Mtf2 (metal response element binding transcription factor 2)
Species: Mus musculus
Database: TRRUST v2
Content: regulatory links found by sentence-based text mining and checked by hand

Activated targets (1):
- Cdkn2a (cyclin dependent kinase inhibitor 2A): PMID 21059868

Repressed targets (1):
- Shh (sonic hedgehog signaling molecule): PMID 15294861
